Nicotine
Saimiri sciureus, Comparative Toxicogenomics Database, MeSH D009538

Effects on cell and tissue processes:
- Nicotine results in increased behavioral response to cocaine (PMID 26888056)
- AM4113 inhibits the reaction [Nicotine results in increased behavioral response to nicotine] (PMID 26888056)
- Nicotine results in increased behavioral response to nicotine (PMID 26888056)
- Rimonabant inhibits the reaction [Nicotine results in increased behavioral response to nicotine] (PMID 26888056)
- AM4113 inhibits the reaction [Nicotine results in increased chemosensory behavior] (PMID 26888056)
- AM4113 inhibits the reaction [[Nicotine results in increased chemosensory behavior] which results in increased susceptibility to Dronabinol] (PMID 26888056)
- Nicotine results in increased chemosensory behavior (PMID 26888056)
- [Nicotine results in increased chemosensory behavior] which results in increased susceptibility to Dronabinol (PMID 26888056)
- Rimonabant inhibits the reaction [Nicotine results in increased chemosensory behavior] (PMID 26888056)
- Rimonabant inhibits the reaction [[Nicotine results in increased chemosensory behavior] which results in increased susceptibility to Dronabinol] (PMID 26888056)
- Nicotine results in increased positive regulation of response to drug (PMID 26888056)
